Organism: Bacillus clausii KSM-K16
Source: RegPrecise 3
Regulator type: Transcription factor
Size: 121 genes in 54 operons
Method: comparative genomics reconstruction; positions are relative to the first gene's start codon

Regulated operons:
Operon lcfA
  Site: ATGTAAGCGATTACAA at -72 (score 4.9)
  lcfA (ABC2673): Long-chain-fatty-acid--CoA ligase (EC 6.2.1.3)
Operon yjmC
  Site: TGTAAAACGCTTTCAT at -31 (score 4.3)
  yjmC (ABC4048): (R)-2-hydroxyacid dehydrogenase, similar to L-sulfolactate dehydrogenase (EC 1.1.1.272)
Operon yjmD-uxuA-yjmF
  Site: CTGTAAGCGGATTCAT at -52 (score 4.3)
  yjmD (ABC0630): Oxidoreductase, zinc-binding dehydrogenase family (EC 1.1.1.-)
  uxuA (ABC0631): Mannonate dehydratase (EC 4.2.1.8)
  yjmF (ABC0632): D-mannonate oxidoreductase (EC 1.1.1.57)
Operon yqgY
  Site: AAGAAAGCATTTACAA at -76 (score 4.4)
  yqgY (ABC2500): Uncharacterized short membrane protein
Operon yqgW
  Site: ATGAAAACGGGTACAA at -57 (score 4.5)
  yqgW (ABC2498): Alkaliphily related protein
Operon gmuD-gmuE-ABC0317-ABC0318
  Site: TAGTAAACGCTTTCAT at -106 (score 4.8)
  gmuD (ABC0315): Beta-glucosidase (EC 3.2.1.21)
  gmuE (ABC0316): Fructokinase (EC 2.7.1.4)
  ABC0317: Sugar ABC transporter, permease protein
  ABC0318: Sugar ABC transporter, permease protein
Operon ABC4026-scoA
  Site: TTGGTAACGCTTTCAA at -76 (score 4.7)
  ABC4026: Short-chain fatty acids transporter
  scoA (ABC4025): Butyrate-acetoacetate CoA-transferase subunit A (EC 2.8.3.9)
Operon sdcS
  Site: AAGAAAACGCTTTCAG at -32 (score 4.7)
  sdcS (ABC3994): Sodium:dicarboxylate cotransporter; di- and tricarboxylate transporters
Operon xylA-xylB
  Site: TTGACACCGCTTACAA at -72 (score 4.7)
  xylA (ABC0572): Xylose isomerase (EC 5.3.1.5)
  xylB (ABC0573): Xylulose kinase (EC 2.7.1.17)
Operon iolA-iolB-iolC-iolD
  Site: ATGAAAGCGGTTTACT at -35 (score 4.5)
  iolA (ABC0422): Methylmalonate-semialdehyde dehydrogenase [inositol] (EC 1.2.1.27)
  iolB (ABC0423): 5-deoxy-glucuronate isomerase (EC 5.3.1.-)
  iolC (ABC0424): 5-keto-2-deoxygluconokinase (EC 2.7.1.92)
  iolD (ABC0425): Epi-inositol hydrolase (EC 3.7.1.-)
Operon iolE-iolG
  Site: ATGAAAGTGCTGCCAA at -154 (score 4.4)
  iolE (ABC0426): Inosose dehydratase (EC 4.2.1.44)
  iolG (ABC0427): Myo-inositol 2-dehydrogenase 1 (EC 1.1.1.18)
Operon cycB-ganP-ganQ-yvfO-ganA
  Site: AAGAAAGCGGTTACTT at -37 (score 4.6)
  cycB (ABC3520): Maltose/maltodextrin ABC transporter, substrate binding periplasmic protein
  ganP (ABC3519): Maltose/maltodextrin ABC transporter, permease protein
  ganQ (ABC3518): ABC-type maltose/maltodextrin transport system, permease component
  yvfO (ABC3517): Extracellular arabinogalactan endo-1,4-beta-galactosidase (EC 3.2.1.89)
  ganA (ABC3516): Beta-galactosidase (EC 3.2.1.23)
Operon araF-araG-araH
  Site: TTGAAAGCGTTATCAA at -35 (score 5.4)
  araF (ABC0409): L-arabinose-binding periplasmic protein precursor AraF (TC 3.A.1.2.2)
  araG (ABC0410): L-arabinose transport ATP-binding protein AraG (TC 3.A.1.2.2)
  araH (ABC0411): L-arabinose transport system permease protein (TC 3.A.1.2.2)
Operon dapA-eutG
  Site: TTGTAAGCGTTTCAAT at -39 (score 4.7)
  dapA (ABC0222): Dihydrodipicolinate synthase family
  eutG (ABC0221): Alcohol dehydrogenase (EC 1.1.1.1)
Operon kdgT-hop-pdxA
  Site: TTTTAAGCGTTTCCAG at -60 (score 4.3)
  kdgT (ABC0308): 2-keto-3-deoxygluconate permease (KDG permease)
  hop (ABC0307): Candidate type III effector Hop protein
  pdxA (ABC0306): 4-hydroxythreonine-4-phosphate dehydrogenase (EC 1.1.1.262)
Operon sigL
  Site: TTGACATCGTTTTAAA at 544 (score 4.1)
  sigL (ABC3025): DNA-directed RNA polymerase sigma subunit SigL
Operon ylbP
  Site: TTTAATGCGTTTTCAT at -70 (score 4.2)
  ylbP (ABC2369): Uncharacterized N-acetyltransferase (EC 2.3.1.-)
Operon citS-citT
  Site: TTGAAACCGTTATACT at -42 (score 4.2)
  citS (ABC1011): Two-component sensor kinase
  citT (ABC1012): Transcriptional regulatory protein
Operon msmX
  Site: ATGAAAGGGGTTACAA at -48 (score 4.6)
  msmX (ABC1514): Maltose/maltodextrin transport ATP-binding protein (EC 3.6.3.19)
Operon yqgX
  Site: TTGTACCCGTTTTCAT at -98 (score 4.3)
  yqgX (ABC2499): Similar to Hydroxyacylglutathione hydrolase, but in an organism lacking glutathione biosynthesis
Operon tctC-tctB-tctA
  Site: TTGAAAACGGTTACAT at -71 (score 5.2)
  tctC (ABC1013): Tricarboxylate transport protein TctC
  tctB (ABC1014): Tricarboxylate transport protein TctB
  tctA (ABC1015): Tricarboxylate transport membrane protein TctA
Operon citMII
  Site: TTGGAAACGGTTACAA at -76 (score 4.8)
  citMII (ABC0100): Magnesium citrate secondary transporter
Operon yngJ-yngH-yngHB-yngF-yngE
  Site: TTGGTAACGCTTTCAT at -77 (score 4.6)
  yngJ (ABC1506): Isovaleryl-CoA dehydrogenase (EC 1.3.99.10)
  yngH (ABC1507): Biotin carboxylase of methylcrotonyl-CoA carboxylase (EC 6.3.4.14)
  yngHB (ABC1508): Biotin carboxyl carrier protein of methylcrotonyl-CoA carboxylase ( EC:6.4.1.2 )
  yngF (ABC1509): Methylglutaconyl-CoA hydratase (EC 4.2.1.18)
  yngE (ABC1510): Methylcrotonyl-CoA carboxylase carboxyl transferase subunit (EC 6.4.1.4)
Operon ABC0302
  Sites: ATAAAAACGCTTCCAA at -197 (score 4.7); AAGAAACCGCTATCAT at -112 (score 4.5)
  ABC0302: Predicted transcriptional repressor of the hexuronate utilization operon, PurR family
Operon xsa
  Site: TTGAAAGCGGTGCCAA at -61 (score 4.7)
  xsa (ABC3371): Alpha-N-arabinofuranosidase 2 (EC 3.2.1.55)
Operon ywcB-ywcA
  Site: ATGGTAGCGTTTTCAT at -56 (score 4.7)
  ywcB (ABC2686): Hypothetical membrane spanning protein
  ywcA (ABC2685): Putative sodium:proline symporter
Operon lctP-lutA-lutB-lutC
  Site: TTGTAAGTGCTTACAT at -69 (score 4.8)
  lctP (ABC0974): L-lactate permease
  lutA (ABC0975): Predicted L-lactate dehydrogenase, Fe-S oxidoreductase subunit
  lutB (ABC0976): Predicted L-lactate dehydrogenase, Iron-sulfur cluster-binding subunit
  lutC (ABC0977): Predicted L-lactate dehydrogenase, hypothetical protein subunit
Operon acsA
  Sites: TTGAAAACGTTACCTT at -65 (score 4.7); ATGAAAGCGCTTCCTG at 0 (score 4.8)
  acsA (ABC2760): Acetyl-coenzyme A synthetase (EC 6.2.1.1)
Operon mmgD-mmgE-prpB
  Site: ATGTAAGCGCTTTATT at -63 (score 4.9)
  mmgD (ABC1805): Citrate synthase (si) (EC 2.3.3.1)
  mmgE (ABC1806): 2-methylcitrate dehydratase (EC 4.2.1.79)
  prpB (ABC1807): Methylisocitrate lyase (EC 4.1.3.30)
Operon glpF-glpK
  Site: ATGTATCCGTTTACAA at -198 (score 4.2)
  glpF (ABC3383): Glycerol uptake facilitator protein
  glpK (ABC3384): Glycerol kinase (EC 2.7.1.30)
Operon glvR
  Site: AAGGCAGCGCTTTCAA at -106 (score 4.3)
  glvR (ABC3579): Transcriptional activator of maltose utilization, RpiR family
Operon glvC-glvA
  Site: TTGAAAGCGCTGCCTT at -54 (score 4.8)
  glvC (ABC3580): PTS system, maltose and glucose-specific IIC component (EC 2.7.1.69) / PTS system, maltose and glucose-specific IIB component (EC 2.7.1.69)
  glvA (ABC3581): Maltose-6'-phosphate glucosidase (EC 3.2.1.122)
Operon rbsR-rbsK-rbsD-rbsA-rbsC-rbsB
  Site: CTGTAACCGGTTACAT at -33 (score 4.1)
  rbsR (ABC3549): Ribose operon repressor, LacI family
  rbsK (ABC3548): Ribokinase (EC 2.7.1.15)
  rbsD (ABC3547): Ribose ABC transport system, high affinity permease RbsD (TC 3.A.1.2.1)
  rbsA (ABC3546): Ribose ABC transport system, ATP-binding protein RbsA (TC 3.A.1.2.1)
  rbsC (ABC3545): Ribose ABC transport system, permease protein RbsC (TC 3.A.1.2.1)
  rbsB (ABC3544): Ribose ABC transport system, periplasmic ribose-binding protein RbsB (TC 3.A.1.2.1)
Operon abf2-BH1876-abnB
  Site: TTGAAAGCGGTGCCAA at -61 (score 4.7)
  abf2 (ABC3371): Alpha-N-arabinofuranosidase 2 (EC 3.2.1.55)
  BH1876 (ABC3370): hypothetical protein
  abnB (ABC3369): Alpha-N-arabinofuranosidase 2 (EC 3.2.1.55)
Operon citZ-icd-mdh
  Site: TTGGAATCGTTTTCAA at 174 (score 4.6)
  citZ (ABC2715): Citrate synthase (si) (EC 2.3.3.1)
  icd (ABC2714): Isocitrate dehydrogenase [NADP] (EC 1.1.1.42)
  mdh (ABC2713): Malate dehydrogenase (EC 1.1.1.37)
Operon xynB
  Site: ATGAAAGCGGTAACAA at -37 (score 5.1)
  xynB (ABC0554): Beta-xylosidase (EC 3.2.1.37)
Operon licT-bglP1
  Site: ATGAAAGCGTTGACGG at -210 (score 4.4)
  licT (ABC3791): Beta-glucoside bgl operon antiterminator, BglG family
  bglP1 (ABC3790): PTS system, beta-glucoside-specific enzyme II, ABC component
Operon gntZ
  Site: TGAAAAACGCTTACAT at -69 (score 4.3)
  gntZ (ABC1926): 6-phosphogluconate dehydrogenase, decarboxylating (EC 1.1.1.44)
Operon kduI
  Site: TTTAAAACGTATACAA at 33 (score 4.5)
  kduI (ABC0994): 4-deoxy-L-threo-5-hexosulose-uronate ketol-isomerase (EC 5.3.1.17)
Operon sdhC-sdhA-sdhB-ysmA
  Site: TTGAATCCGTTTTCTT at -190 (score 4.3)
  sdhC (ABC2664): Succinate dehydrogenase cytochrome b558 subunit
  sdhA (ABC2663): Succinate dehydrogenase flavoprotein subunit (EC 1.3.99.1)
  sdhB (ABC2662): Succinate dehydrogenase iron-sulfur protein (EC 1.3.99.1)
  ysmA (ABC2661): 4-hydroxybenzoyl-CoA thioesterase, putative
Operon rmgR
  Site: ATTTAAGCGCTTTCAT at -40 (score 4.8)
  rmgR (ABC1143): Transcriptional regulator of rhamnogalacturonan utilization, AraC family
Operon RmgR
  Site: ATTTAAGCGCTTTCAT at -40 (score 4.8)
  RmgR (ABC1143): Transcriptional regulator of rhamnogalacturonan utilization, AraC/XylS family
Operon pta
  Sites: TTGAAAACCCTTTCCT at -143 (score 4.3); ATGGAAGCGTAATCTA at -124 (score 4.5)
  pta (ABC3910): Phosphate acetyltransferase (EC 2.3.1.8)
Operon apbA-BH2578-yllA
  Site: ATGAAAACGCATTAAA at -98 (score 4.8)
  apbA (ABC2368): 2-dehydropantoate 2-reductase (EC 1.1.1.169)
  BH2578 (ABC2367): Uncharacterized membrane protein
  yllA (ABC2366): Hypothetical membrane spanning protein
Operon ABC3348-ABC3347-ABC3346-ABC3345
  Site: ATGAAAGCGCATACTT at -63 (score 5)
  ABC3348: Predicted galactitol operon regulator (transcriptional antiterminator), BglG family / PTS system, mannitol/fructose-specific IIA component
  ABC3347: PTS system, galactitol-specific IIA component (EC 2.7.1.69)
  ABC3346: PTS system, galactitol-specific IIB component (EC 2.7.1.69)
  ABC3345: PTS system, galactitol-specific IIC component (EC 2.7.1.69)
Operon odhA-odhB
  Site: TTGTAAGCGCTTGAAA at -63 (score 4.8)
  odhA (ABC2114): 2-oxoglutarate dehydrogenase E1 component (EC 1.2.4.2)
  odhB (ABC2113): 2-oxoglutarate dehydrogenase E2 component
Operon galK-galT
  Site: TTGCAACCGCTGTCAA at -61 (score 4.3)
  galK (ABC3219): Galactokinase (EC 2.7.1.6)
  galT (ABC3220): Galactose-1-phosphate uridylyltransferase (EC 2.7.7.10)
Operon ndk
  Site: TTGTTAGCGTTTTCCT at -70 (score 4.4)
  ndk (ABC1890): Nucleoside diphosphate kinase (EC 2.7.4.6)
Operon melA
  Site: ATGAAAGCGCAATATT at -100 (score 4.5)
  melA (ABC0732): Alpha-galactosidase (EC 3.2.1.22)
Operon araL-araM-araD-araB-araA
  Site: TTGGAAGCGCTTTAAT at -136 (score 4.9)
  araL (ABC0404): Arabinose operon protein AraL
  araM (ABC0405): Glycerol dehydrogenase (EC 1.1.1.6)
  araD (ABC0406): L-ribulose-5-phosphate 4-epimerase (EC 5.1.3.4)
  araB (ABC0407): Ribulokinase (EC 2.7.1.16)
  araA (ABC0408): L-arabinose isomerase (EC 5.3.1.4)
Operon lplB-lplC-ugpB
  Site: AAGAAAGCGCATTCAG at 15 (score 4.5)
  lplB (ABC1135): Transmembrane lipoprotein
  lplC (ABC1136): Polysaccharide ABC transporter permease
  ugpB (ABC1137): ABC transporter, substrate-binding protein, putative
Operon ytcQ-lplB-ytcP
  Site: ATGAAAGCGCTTCCTC at 76 (score 4.7)
  ytcQ (ABC1144): Sugar ABC transporter substrate-binding protein
  lplB (ABC1145): ABC-type polysaccharide transport system, permease component
  ytcP (ABC1146): ABC superfamily ATP binding cassette transporter, membrane protein
Operon gmuB-gmuC-licA-ABC0484-licR
  Site: TTGTAAGCGGATTCAT at -60 (score 4.9)
  gmuB (ABC0481): PTS system, cellobiose-specific IIB component (EC 2.7.1.69)
  gmuC (ABC0482): PTS system, cellobiose-specific IIC component (EC 2.7.1.69)
  licA (ABC0483): PTS system, cellobiose-specific IIA component (EC 2.7.1.69)
  ABC0484: Beta-glucosidase (EC 3.2.1.21)
  licR (ABC0485): Transcriptional antiterminator of lichenan operon, BglG family
Operon gntP
  Site: TTGAAAGCGTTTTCCG at -111 (score 4.8)
  gntP (ABC1109): H+:gluconate symporter

Regulon: CcpA regulon
Biological process: Carbon catabolism
Effector: HPr, phosphocarrier protein
Regulator family: LacI
Regulator locus tag: ABC2764
Regulog: CcpA - Bacillales
